# (2E,6E)-farnesyl-diphosphate diphosphate-lyase (cyclizing, alpha-guaiene-forming)
KEGG reaction R09887

## Equation
trans,trans-Farnesyl diphosphate <=> alpha-Guaiene + Diphosphate

## Compounds
  Diphosphate (C00013, H4P2O7)
  trans,trans-Farnesyl diphosphate (C00448, C15H28O7P2)
  alpha-Guaiene (C20161, C15H24)

## Substrate-product pairs
  trans,trans-Farnesyl diphosphate / alpha-Guaiene (RC02697)

## Enzymes
  alpha-guaiene synthase (EC 4.2.3.87)

## Cross-references
  RHEA: 31810
